Relations of Homo sapiens PTPRJ in Comparative Toxicogenomics Database, through Pathway Commons
Pathway Commons computed the links between genes from records about chemicals. Many just mean that two genes share a chemical or a treatment in the cited papers.

PTPRJ has its expression controlled by NOG [PMID 27188386].
PTPRJ is affected by (-)-epigallocatechin 3-gallate [PMID 22079256]; 17beta-estradiol [PMID 20660070]; 17beta-hydroxy-5alpha-androstan-3-one [PMID 29581250]; 2,3,7,8-tetrachlorodibenzodioxine [PMID 21632981]; Arsenic [PMID 25304211]; FR900359 [PMID 37730182]; aflatoxin B1 [PMID 22100608, 30157460]; all-trans-retinoic acid [PMID 33167477]; aristolochic acid A [PMID 33212167]; arsenite(3-) [PMID 23974009]; benzo[a]pyrene [PMID 19770486, 20064835, 20106945, 27195522, 27901495]; benzo[a]pyrene diol epoxide I [PMID 19150397]; benzo[e]pyrene [PMID 30157460]; bisphenol A [PMID 31601247]; cyclosporin A [PMID 20106945]; dorsomorphin [PMID 27188386]; doxorubicin [PMID 29803840]; fulvestrant [PMID 31601247]; gallic acid [PMID 34408198]; hydralazine [PMID 17183730]; ivermectin [PMID 32959892]; leflunomide [PMID 28988120]; methapyrilene [PMID 30157460]; methotrexate [PMID 24449571]; paracetamol [PMID 21420995, 29067470, 33387578].
PTPRJ is affected by potassium chromate [PMID 22079256]; progesterone [PMID 20660070]; ribonucleotide; sunitinib [PMID 31533062]; valproic acid [PMID 17183730, 26272509, 27188386, 29154799, 29427782].